MNXR171712: reaction in the MetaNetX namespace

Reaction: H(+) (MNXM1) + O2 (MNXM735438) + NADPH (MNXM738702) + dehydroprobetaenone I (MNXM747838) = NADP(+) (MNXM5) + epoxybetaenone (MNXM747841) + H2O (WATER)
Mass and charge balanced.
Compounds:
- H(+) (MNXM1; mnx:PROTON), H, charge 1, SMILES [H+]
- O2 (MNXM735438; chebi:15379), O2, charge 0, SMILES O=O
- NADPH (MNXM738702; chebi:57783), C21H26N7O17P3, charge -4, SMILES NC(=O)C1=CN([C@@H]2O[C@H](COP(=O)([O-])OP(=O)([O-])OC[C@H]3O[C@@H](N4C=NC5=C4N=CN=C5N)[C@H](OP(=O)([O-])[O-])[C@@H]3O)[C@@H](O)[C@H]2O)C=CC1
- dehydroprobetaenone I (MNXM747838; chebi:145061), C21H34O2, charge 0, SMILES CC[C@@H](C)[C@H]1C(C)=C[C@H]2C[C@@H](C)C[C@@H](C)[C@@H]2[C@@]1(C)C(=O)/C=C\O
- NADP(+) (MNXM5; chebi:58349), C21H25N7O17P3, charge -3, SMILES NC(=O)C1=CC=C[N+]([C@@H]2O[C@H](COP(=O)([O-])OP(=O)([O-])OC[C@H]3O[C@@H](N4C=NC5=C4N=CN=C5N)[C@H](OP(=O)([O-])[O-])[C@@H]3O)[C@@H](O)[C@H]2O)=C1
- epoxybetaenone (MNXM747841; chebi:145069), C21H34O3, charge 0, SMILES CC[C@@H](C)[C@H]1[C@]2(C)O[C@@H]2[C@H]2C[C@@H](C)C[C@@H](C)[C@@H]2[C@@]1(C)/C(O)=C/C=O
- H2O (WATER; mnx:WATER), H2O, charge 0, SMILES [H]O[H]

The same reaction in each source database:
- Rhea 61860: dehydroprobetaenone I + NADPH + O2 + H(+) = epoxybetaenone + NADP(+) + H2O
